Regulated entity: UBE2L6
Type: protein
Organism: Homo sapiens
Identifier: O14933
Protein name: Ubiquitin/ISG15-conjugating enzyme E2 L6

Curated causal relations that act on it:
- Ub:E1 (UBA1 substrate) (complex: UBA1, Ubiquitin) up-regulates the activity of UBE2L6 by ubiquitination.
  Evidence (PMID 34199813; Homo sapiens): The ubiquitination process is mediated sequentially by three classes of enzymes consisting of a Ub-activating enzyme E1, a Ub-conjugating enzyme E2, and a Ub ligase E3. Ub is first activated by E1 in an adenosine 5′-triphosphate (ATP)-dependent manner t
- Ub:E1 (UBA6 substrate) (complex: UBA6, Ubiquitin) up-regulates the activity of UBE2L6 by ubiquitination.
  Evidence (PMID 34199813; Homo sapiens): The ubiquitination process is mediated sequentially by three classes of enzymes consisting of a Ub-activating enzyme E1, a Ub-conjugating enzyme E2, and a Ub ligase E3. Ub is first activated by E1 in an adenosine 5′-triphosphate (ATP)-dependent manner t